Reaction catalysed:
- (2E)-geranyl diphosphate = (Z)-beta-ocimene + diphosphate
Rhea reactions: (2E)-geranyl diphosphate = (Z)-beta-ocimene + diphosphate (RHEA:68824)
Cofactors recorded on its proteins: Mg(2+) (3), Mn(2+) (1)
Pathways recorded on its proteins:
- Secondary metabolite biosynthesis; terpenoid biosynthesis (2)

Swiss-Prot proteins (3 in 2 organisms):
- Cannabis sativa (Hemp) (Marijuana): TPS13PK (A0A1V0QSG1), TPS6FN (A0A1V0QSH1)
- Psilocybe cubensis (Psychedelic mushroom) (Stropharia cubensis): cubC (A0A8H7XP09)

This is EC 4.2.3.228, (Z)-beta-ocimene synthase.
Class: Lyases (EC 4.-.-.-) > Carbon-oxygen lyases (EC 4.2.-.-) > Acting on phosphates (EC 4.2.3.-)
Comments:
- The enzyme found in flowers (pistillate inflorescences) of Cannabis sativa produces 94% (Z)-beta-ocimene from geranyl diphosphate. cf. EC 4.2.3.106.
